Fe(III)dicitrate (cpd03725) in ModelSEED biochemistry

formula C12H10FeO14, charge -3, mass 446.0; SMILES O=C1CC2(O)CC(=O)[O][Fe-3]34([O]1)([O]C(=O)CC(O)(CC(=O)[O]3)C(=O)[O]4)[O]C2=O; InChIKey VAVAILGEOMLRRK-UHFFFAOYSA-H

Synonyms: Fe(Cit)2; Iron(III)dicitrate; bis[2-hydroxypropane-1,2,3-tricarboxylato(3-)-kappa(3)O(1),O(2),O(3)]ferrate(3-); ferric dicitrate; ferric dicitrate complex; iron (III) dicitrate; iron dicitrate; iron(III) dicitrate

KEGG C06229; MetaCyc FERRIC-CITRATE-COMPLEX; ChEBI 4991; BiGG fe3dcit

Formed in:
- H2O [inside] + ATP [inside] + Fe(III)dicitrate [outside] => ADP [inside] + Phosphate [inside] + H+ [inside] + Fe(III)dicitrate [inside] (rxn05189, EC 3.6.3.34, 7.2.2.r)
- H+ [outside] + Fe(III)dicitrate [third compartment] <=> H+ [inside] + Fe(III)dicitrate [outside] (rxn08479)
- Fe(III)dicitrate [outside] <=> Fe(III)dicitrate [inside] (rxn28597)
- H+ [outside] + Fe(III)dicitrate [outside] <=> H+ [inside] + Fe(III)dicitrate [outside] (rxn60760)
Consumed in:
- H2O [inside] + ATP [inside] + Fe(III)dicitrate [outside] => ADP [inside] + Phosphate [inside] + H+ [inside] + 2 Citrate [inside] + Fe+3 [inside] (rxn08478)